7-cyano-7-deazaguanine biosynthesis in Thiobacillus denitrificans (strain ATCC 25259 / T1)

Class: Purine metabolism

Member: 7-cyano-7-deazaguanine synthase, gene queC (Tbd_2202), UniProt Q3SGT8, EC 6.3.4.20
  7-carboxy-7-carbaguanine + NH4(+) + 2 ATP => 7-cyano-7-carbaguanine + 2 AMP + 2 diphosphate + 2 H(+) [RHEA:27982]
  7-carboxy-7-carbaguanine + ATP + H(+) => 7-carboxyadenylyl-7-carbaguanine + diphosphate [RHEA:85175]
  7-carboxyadenylyl-7-carbaguanine + NH4(+) => 7-amido-7-carbaguanine + AMP + 2 H(+) [RHEA:85179]
  7-amido-7-carbaguanine + ATP => 7-iminomethyladenylyl-7-carbaguanine + diphosphate [RHEA:85183]
  7-iminomethyladenylyl-7-carbaguanine => 7-cyano-7-carbaguanine + AMP + H(+) [RHEA:85187]
  Cofactors: Zn(2+)
  Function: Catalyzes the ATP-dependent conversion of 7-carboxy-7-deazaguanine (CDG) to 7-cyano-7-deazaguanine (preQ(0)).
  Evidence for the pathway: by sequence model
